Organism: Homo sapiens
Source: CORUM
Cell line: HeLa cells; HEK293 cells
Purification: coimmunoprecipitation; fluorescence microscopy
Reference: PMID 28619714

Subunits (2):
- KRAS (KRas proto-oncogene, GTPase): GTPase KRas
- GPR31 (G protein-coupled receptor 31): 12-(S)-hydroxy-5,8,10,14-eicosatetraenoic acid receptor

Complex: GPR31-KRAS complex
The G protein–coupled receptor GPR31 associates with KRAS4B on cellular membranes in a farnesylation-dependent manner, and retention of GPR31 on the endoplasmic reticulum prevents the delivery of KRAS4B to the plasma membrane. Silencing of GPR31 expression partially mislocalizes KRAS4B, slows the growth of KRAS-dependent tumor cells, and blocks KRAS-stimulated macropinocytosis.
Functions: plasma membrane; G protein-coupled receptor signaling pathway; Ras protein signal transduction; cell growth; macropinocytosis
